Lobeline
Homo sapiens, Comparative Toxicogenomics Database, MeSH D008120

Lobeline results in decreased activity of protein:
- KCNH2 (PMID 28551711)

Interactions in context:
- [Lobeline binds to and results in decreased activity of [CHRNA4 protein binds to CHRNB2 protein]] inhibits the reaction [Nicotine results in increased phosphorylation of MAPK1 protein] (PMID 18448488)
- [Lobeline binds to and results in decreased activity of [CHRNA4 protein binds to CHRNB2 protein]] inhibits the reaction [Nicotine results in increased phosphorylation of MAPK3 protein] (PMID 18448488)
- [Lobeline binds to and results in decreased activity of [CHRNA4 protein binds to CHRNB2 protein]] inhibits the reaction [Nicotine results in increased phosphorylation of STAT3 protein] (PMID 18448488)
- Lobeline inhibits the reaction [epibatidine binds to [CHRNA4 protein binds to CHRNB2 protein]] (PMID 14645658)
- Lobeline results in decreased activity of [CHRNA4 protein binds to CHRNB2 protein] (PMID 14645658)
- CHRNA7 protein mutant form affects the susceptibility to Lobeline (PMID 10082212)
- Lobeline binds to and results in decreased activity of CHRNA7 protein (PMID 10082212)
- Lobeline binds to and results in increased activity of CHRNA7 protein mutant form (PMID 10082212)
- Lobeline inhibits the reaction [Nicotine results in decreased phosphorylation of MAPK1 protein] (PMID 20106947)
- Lobeline inhibits the reaction [Nicotine results in decreased phosphorylation of MAPK3 protein] (PMID 20106947)
- Lobeline inhibits the reaction [Nicotine results in increased phosphorylation of STAT3 protein] (PMID 20106947)

Effects on cell and tissue processes:
- Lobeline inhibits the reaction [Nicotine results in increased cell population proliferation], in Urinary Bladder, Epithelial Cells, Cell Line, Tumor (PMID 18448488)
- Lobeline affects regulation of membrane potential, in Cell Line, Tumor (PMID 23603380)
